UFL1 (KIAA0776)
Signalling relations curated in SPIKE. Organism: Homo sapiens.

- Interacts with: GSTK1 (Y2H) [PMID 17145710]; CASP4 (Y2H) [PMID 17145710, 17353931]; PHLDA3 (Y2H) [PMID 17145710]; PTP4A3 (Y2H) [PMID 17145710]; CDK5RAP3 (Y2H) [PMID 17145710, 17353931]